FOXL2 (forkhead box L2)
Signalling relations curated in SPIKE. Organism: Homo sapiens.

- Upstream: FOXL2 activates (+) FOXL2 by transcription regulation [Benayoun 2008, PMID 18635577] [Moumne 2008, PMID 18158309]
- Downstream: FOXL2 activates (+) IFNL1 by transcription regulation [Batista 2007, PMID 17360647]
- Downstream: FOXL2 activates (+) CCL3L3 by transcription regulation [Batista 2007, PMID 17360647]
- Downstream: FOXL2 activates (+) IER3 by transcription regulation [Benayoun 2009, PMID 19010791] [Batista 2007, PMID 17360647]
- Downstream: FOXL2 activates (+) CH25H by transcription regulation [Batista 2007, PMID 17360647] [Benayoun 2009, PMID 19010791]
- Downstream: FOXL2 activates (+) PPARGC1A by transcription regulation [Batista 2007, PMID 17360647]
- Downstream: FOXL2 activates (+) SIRT1 by transcription regulation [Benayoun 2009, PMID 19010791]
- Downstream: FOXL2 activates (+) TNFAIP3 by transcription regulation [Benayoun 2009, PMID 19010791] [Batista 2007, PMID 17360647]
- Downstream: FOXL2 activates (+) SOD2 by transcription regulation [Benayoun 2009, PMID 19010791] [Batista 2007, PMID 17360647]
- Downstream: FOXL2 regulates (effect not stated) STAR by transcription regulation [Pisarska 2004, PMID 15059956]
- Downstream: FOXL2 activates (+) CCL3L1 by transcription regulation [Batista 2007, PMID 17360647]
- Downstream: FOXL2 activates (+) CCL20 by transcription regulation [Batista 2007, PMID 17360647]
- Downstream: FOXL2 activates (+) PTGS2 by transcription regulation [Batista 2007, PMID 17360647]
- Downstream: FOXL2 activates (+) CCL3 by transcription regulation [Batista 2007, PMID 17360647]
- Downstream: FOXL2 activates (+) CXCL3 by transcription regulation [Batista 2007, PMID 17360647]
- Downstream: FOXL2 activates (+) IL11 by transcription regulation [Batista 2007, PMID 17360647]
- Downstream: FOXL2 activates (+) NR5A2 by transcription regulation [Batista 2007, PMID 17360647]
- Downstream: FOXL2 activates (+) CXCL2 by transcription regulation [Batista 2007, PMID 17360647]
- Downstream: FOXL2 inhibits (-) AMH by transcription regulation [Ottolenghi 2007, PMID 17728319]
- Downstream: FOXL2 activates (+) CYP17A1 by transcription regulation [Park 2010, PMID 20207836]
- Downstream: FOXL2 activates (+) FOXL2 by transcription regulation [Benayoun 2008, PMID 18635577] [Moumne 2008, PMID 18158309]
- Downstream: FOXL2 activates (+) BCL2A1 by transcription regulation [Batista 2007, PMID 17360647] [Benayoun 2009, PMID 19010791]
- Downstream: FOXL2 activates (+) ATF3 by transcription regulation [Batista 2007, PMID 17360647] [Benayoun 2009, PMID 19010791]
- Downstream: FOXL2 activates (+) FSHB by transcription regulation [Lamba 2009, PMID 19324968]
- Downstream: FOXL2 activates (+) FOS by transcription regulation [Batista 2007, PMID 17360647]
- Downstream: FOXL2 activates (+) CYP19A1 by transcription regulation [Pannetier 2006, PMID 16720712]
- Interacts with: SUMO1 [PMID 19010791]; UBE2I [PMID 19744555, 20209145]; SIRT1 [PMID 19010791]; NR5A1 [PMID 17192407]; FOXL2 [PMID 19324968]; FOXL2 [PMID 19324968]; LATS1 [PMID 20407010]; PIAS1 [PMID 20209145]